Pathway figure: Venn diagram of differentially expressed genes
Paper: Low-Dose Bisphenol A in a Rat Model of Endometrial Cancer: A CLARITY-BPA Study. Yuet-Kin Leung, et al. Environ Health Perspect. 2020 Dec;128(12):127005. PMC7725436, F3
Candidate Homo sapiens genes, from OCR of the figure and alias matching: IGF1, ESR2, TNF, TGFB1, E2F1, ESR1, JUN, STAT3, SP1, HIF1A, FOS, NFKBIA, MYC, KLF4, RUNX2

Caption: (A) Venn diagram of differentially expressed genes. Female rats were treated as follows from gestation day 6 until postnatal day (PND) 365. CTL: vehicle only; BPA2.5: BW/d bisphenol A; BPA25: BW/d BPA; BPA250: BW/d BPA; BPA2500: BW/d BPA; BPA25000: BW/d BPA. Transcriptomic analysis was conducted on uterus samples at estrus stage using RNA-Seq. Significantly differentially expressed genes () are shown in the Venn diagram. (B) Upstream regulator prediction with Ingenuity Pathway Analysis for a subset of differentially expressed genes that overlapped only between BPA(25) and BPA(250) groups. Dotted arrows represent indirect interactions; solid arrows represent direct interactions. Note: BW, body weight; FDR, false discovery rate.
